References for The φ11 Holin (φ11 Holin) Family (TC 1.E.11)

Bon, J., N. Mani, and R.K. Jayaswal. (1997). Molecular analysis of lytic genes of bacteriophage 80 alpha of Staphylococcus aureus. Can. J. Microbiol. 43: 612-616.
Cerca, N., R. Oliveira, and J. Azeredo. (2007). Susceptibility of Staphylococcus epidermidis planktonic cells and biofilms to the lytic action of staphylococcus bacteriophage K. Lett Appl Microbiol 45: 313-317.
Curtin, J.J. and R.M. Donlan. (2006). Using bacteriophages to reduce formation of catheter-associated biofilms by Staphylococcus epidermidis. Antimicrob. Agents Chemother. 50: 1268-1275.
Diaz, E., M. Munthali, H. Lunsdorf, J.V. Holtje, and K.N. Timmis. (1996). The two-step lysis system of pneumococcal bacteriophage EJ-1 is functional in gram-negative bacteria: triggering of the major pneumococcal autolysin in Escherichia coli. Mol. Microbiol. 19: 667-681.
Haro, A., M. Vélez, E. Goormaghtigh, S. Lago, J. Vázquez, D. Andreu, and M. Gasset. (2003). Reconstitution of holin activity with a synthetic peptide containing the 1-32 sequence region of EJh, the EJ-1 phage holin. J. Biol. Chem. 278: 3929-3936.
Loessner, M.J., S. Gaeng, G. Wendlinger, S.K. Maier, and S. Scherer. (1998). The two-component lysis system of Staphylococcus aureus bacteriophage Twort: a large TTG-start holin and an associated amidase endolysin. FEMS Microbiol. Lett. 162: 265-274.
Martínez, V., P. García, J.L. García, and M.A. Prieto. (2011). Controlled autolysis facilitates the polyhydroxyalkanoate recovery in Pseudomonas putida KT2440. Microb Biotechnol 4: 533-547.
Riangrungroj, P., W. Visessanguan, and U. Leartsakulpanich. (2023). Production of Lactobacillus plantarum ghosts by conditional expression of a prophage-encoded holin. FEMS Microbiol. Lett. 370:.
Seal, B.S., D.E. Fouts, M. Simmons, J.K. Garrish, R.L. Kuntz, R. Woolsey, K.M. Schegg, A.M. Kropinski, H.W. Ackermann, and G.R. Siragusa. (2011). Clostridium perfringens bacteriophages ΦCP39O and ΦCP26F: genomic organization and proteomic analysis of the virions. Arch Virol 156: 25-35.
Song, J., F. Xia, H. Jiang, X. Li, L. Hu, P. Gong, L. Lei, X. Feng, C. Sun, J. Gu, and W. Han. (2016). Identification and characterization of HolGH15: the holin of Staphylococcus aureus bacteriophage GH15. J Gen Virol 97: 1272-1281.